Hodgkin Disease and the Role of the Immune System
Hodgkin Disease and the Role of the Immune System. Alana A. Kennedy-Nasser, et al. Pediatr Hematol Oncol. ;28(3):176-186. PMC3168532, F1

Secretion of cyctokines and chemokines by the tumor cells plays a strong role in the tumor’s ability to escape the immune system. For example, secretion of TGF-β inhibits maturation of CTLs, as do regulatory T cells, while IL-13 directly promotes the growth and survival of HD cell lines. TARC and IL-10 negatively effect CTL and APC activity, leading to unregulated growth of HD tumor cells. CD30 shed by HRS cells intereferes between lymphocytes, cytokines and APCs. Activation of FasL pathway by HD tumor cells is a mechanism by which tumors expressing FasL escape destruction by the immune system. Secretion of PGE2 by monocytes in HD patients upregulates IDO, leading to tryptophan depletion, which is regarded as a defense mechanism induced by IFN-γ, thereby suppressing T-cell proliferation.
